Glucosylceramide synthase maintains influenza virus entry and infection
Glucosylceramide synthase maintains influenza virus entry and infection. Kelly Drews, et al. PLoS One. 2020;15(2):e0228735. PMC7006932, F1

Several studies have demonstrated that inhibition of distinct enzymes in the sphingolipid pathway results in alterations to influenza virus infection levels. Pharmacological inhibition of sphingomyelin synthesis (through serine palmitoyltransferase) and sphingosine kinase, as well as genetic ablation of sphingomyelin synthase and glucosylceramidase (red Xs) led to decreased influenza virus infection [–,]. Conversely, reductions in ceramide synthesis through inhibition of ceramide synthase led to an increase in influenza virus replication []. In this study we tested the role of UGCG (green box) in influenza virus infection by using the pharmacological inhibitor PPMP as well as by knocking out the gene encoding for UGCG enzyme expression in two cell lines.

Candidate Homo sapiens genes, from OCR of the figure and alias matching: UGCG, GBA1, GBA1LP, B3GNT2, MBTPS1, SKI
